MNXR193734: 3beta-hydroxysteroid 3-dehydrogenase

Reaction: isoavenastenone (MNXM1132779) + H(+) (MNXM1) + NADPH (MNXM738702) = isoavenasterol (MNXM1132780) + NADP(+) (MNXM5)
Mass and charge balanced.
EC numbers: 1.1.1.270 (3beta-hydroxysteroid 3-dehydrogenase)

The same reaction in each source database:
- MetaCyc RXN-22205: isoavenasterol + NADP+ <= isoavenastenone + NADPH + H+
